Automatic matches of the figure's words to Homo sapiens gene names (unchecked): GSC, CD9, ZEB1, CTNNB1, TET3, STAT3, ERBB2, TAM, KLF4

Caption: Integrins modulate the progression of specific tumors positively through multiple classical signaling pathways, including PI3K, FAK/Akt, ErbB2, c-Met, and PI3K/Akt/NF-κB. FAK, focal adhesion kinase; Erk, extracellular regulated protein kinase; Akt, protein kinase B; PI3K, phosphatidylinositol 3-phosphokinase; ErbB2, epidermal growth factor receptor family; c-Met, cellular-mesenchymal epithelial transition factor; TAZ, Tafazzin; NF-κB, nuclear factor kappa B; p38 MAPK, mitogen-activated protein kinase subfamily; Collagen I, type 1 collagen; VEGFR2, vascular endothelial growth factor receptor 2; LN, laminin; FSTL1, human follistatin-like protein 1; ZEB1, zinc finger E-box binding homeobox 1; TAp63α, tumor protein 63 isoform 1; CSC, cancer stem cell; TAM, tumor associated macrophage; TET3, ten-eleven translocation enzyme 3; 5mC, DNA 5′methylation; GSC, glioma stem cell; NK cell, natural killer cell; WISP1, Wnt-induced signaling protein 1; MMP, matrix metalloproteinase; HIFα, hypoxia inducible factor α; TGF-β, tumor growth factor β; Cyr61, cysteine-rich 61
Paper: Integrin signaling in tumor biology: mechanisms of intercellular crosstalk and emerging targeted therapies. Yifan Li, et al. PeerJ. 2025;13(NA). PMC12065456, F4
Pathway figure: Summary diagram of the interplay between integrins and cancer stem cells in specific tumor types
